OptFlux repository model Arabidopsis_core_model: photorespiration, glycine synthesis
Organism: Arabidopsis thaliana
2 reactions and 4 genes.

- Glyoxylate + Glutamate → Glycine + alpha-Ketoglutarate, 2-Oxoglutarate in the peroxisome. Glu:GLX aminotransferase (EC 2.6.1.4), encoded by GGT1 or AOAT2.
- Glyoxylate + Serine → Glycine + Hydroxypyruvate in the peroxisome. Ser:GLX aminotransferase (EC 2.6.1.45), encoded by 2*(AGT).